Regulated entity: APOA1
Type: protein
Organism: Homo sapiens
Identifier: P02647
Protein name: Apolipoprotein A-I

Curated causal relations that act on it:
- JAK2 (Tyrosine-protein kinase JAK2) up-regulates the activity of APOA1.
  Evidence (PMID 14668333; Homo sapiens): ApoA-I interactions with ABCA1 and lipid efflux to apoA-I were substantially impaired by inhibiting or abolishing JAK2, whereas ABCA1 protein levels were unaffected, and ABCA1 cholesterol translocase activity was only slightly reduced. The most likely explanation for these findings is that JAK2 promotes apolipoprotein interactions with ABCA1 or a closely proximal site, and this facilitates the removal of cellular lipids. the interaction of apolipoproteins with ABCA1-expressing cells activates JAK2, which in turn activates a process that enhances apolipoprotein interactions with ABCA1 and lipid removal from cells
- ABCA1 (Phospholipid-transporting ATPase ABCA1) up-regulates the activity of APOA1 by binding.
  Evidence (PMID 15347662; Homo sapiens): The stimulation of cellular cholesterol and phospholipid efflux by apolipoprotein A-I is mediated by the activity of the ATP-binding cassette transporter A1 (ABCA1). ABCA1 forms a high affinity complex with apoA-I by binding amphipathic helices within the apolipoprotein. VFVNFA sequence is required for ABCA1 to form a complex with apoA-I and to transfer cholesterol to the apolipoprotein.
- ABCA7 (Phospholipid-transporting ATPase ABCA7) up-regulates the activity of APOA1 by binding.
  Evidence (PMID 12917409; Homo sapiens, HEK-293 cell): ATP-binding cassette transporter A7 (ABCA7) binds apolipoprotein A-I and mediates cellular phospholipid but not cholesterol efflux. HEK293 cells overexpressing ABCA7 showed specific binding and cross-linking of lipid-poor apoA-I. ABCA7 expression increased cellular phosphatidylcholine and sphingomyelin efflux to apoA-I in a manner similar to ABCA1 but had no effect on cholesterol efflux.
- HP (Haptoglobin) stabilizes APOA1 by binding.
  Evidence (PMID 17824618; Homo sapiens): Haptoglobin binding to apolipoprotein A-I prevents damage from hydroxyl radicals on its stimulatory activity of the enzyme lecithin-cholesterol acyl-transferase. haptoglobin, when circulating at enhanced levels with free Hb during the acute phase of inflammation, might protect ApoA-I structure and function against hydroxyl radicals.
- SORT1 (Sortilin) up-regulates the quantity of APOA1 by binding.
  Evidence (PMID 23283348; Cricetulus griseus, CHO cell): Here, we identified the pro-neurotrophin receptor sortilin as major endocytic pathway for clearance of APOE/Aβ complexes in neurons. Sortilin binds APOE with high affinity. Lack of receptor expression in mice results in accumulation of APOE and of Aβ in the brain and in aggravated plaque burden. Sortilin interacts with all human APOE isoforms.
- MPO (Myeloperoxidase) down-regulates the activity of APOA1 by oxidation.
  Evidence (PMID 20043647; Homo sapiens): When apolipoprotein A-I (apoA-I), the major HDL protein, was oxidized by MPO, its ability to promote cellular cholesterol efflux by ABCA1 was impaired. Moreover, oxidized apoA-I was unable to activate lecithin:cholesterol acyltransferase (LCAT), which rapidly converts free cholesterol to cholesteryl ester, a critical step in HDL maturation